Possible Homo sapiens genes, matched automatically to the figure's text: MBP, FPR1, NOX1, MYD88, IL1B
Possible Mus musculus genes, matched automatically to the figure's text: Mbp, Fpr1, Nox1, Myd88, Il1b

Caption: Events after colorectal surgery leading to AL. Surgical injury following colorectal resection in combination with perioperative interventions (MBP, opioids, and radiotherapy) trigger the release of various host-derived factors. These factors interfere with the intestinal microbiota at the anastomotic site causing shifts. Physiologically, microbiota promotes colonic cell proliferation and epithelial healing and enhances the integrity of the intestinal barrier, mainly through the stimulation of TLRs, release of SCFAs (e.g. butyrate), and interaction with FPR1 and NOX1 causing the release of ROS and upregulation of the ERK/MAPK pathway. However, the deleterious effects of the aforementioned factors result in reduction of beneficial members of microbiota, thus suppressing normal wound healing. Moreover, several pathogens are increased demonstrating virulence activation and altered genotype. These effects lead to bacterial invasion through failure of epithelial tight junctions, collagenolysis through the activation of MMP-9, and cytotoxicity. The transformation of the intestinal microbiota into a “pathobiome” results in aberrant immunity and inflammatory response, which impair the proper epithelial restitution, eventually leading to the pathogenesis of AL. AL: anastomotic leakage; Col: collagen; EC: epithelial cell; ERK: extracellular signal-regulated kinase; FBs: fibroblasts; Fib: fibrin/fibronectin; FPR: formyl peptide receptor; GPR: G-protein coupled receptor; IL: interleukin; LC: lymphocyte; MAPK: mitogen-activated protein kinase; MBP: mechanical bowel preparation; MMP: matrix metalloproteinase; MΦ: macrophage; NOX: NADPH oxidase; NP: neutrophil; ROS: reactive oxygen species; SCFAs: short-chain fatty acids; TLR: toll-like receptors; TNF: tumor necrosis factor.
Paper: Intestinal Microbiota in Colorectal Cancer Surgery. Ioannis Koliarakis, et al. Cancers (Basel). 2020 Oct;12(10):3011. PMC7602998, F1
Pathway figure: Events after colorectal surgery leading to AL
